A KEGG ortholog group

[Reactions catalysed]
4-(L-gamma-Glutamylamino)butanoate + H2O <=> 4-Aminobutanoate + L-Glutamate (R07419)

[Pathways]
Arginine and proline metabolism (map00330)
Metabolic pathways (map01100)

[Modules]
GABA biosynthesis, prokaryotes, putrescine => GABA (M00136)

[Functional classification]
KEGG Orthology (KO) > Brite Hierarchies > Protein families: metabolism > Peptidases and inhibitors
Enzymes > 3. Hydrolases > 3.5  Acting on carbon-nitrogen bonds, other than peptide bonds > 3.5.1  In linear amides > 3.5.1.94  this ortholog
Peptidases and inhibitors > Cysteine peptidases > Family C26: gamma-glutamyl hydrolase family

The ortholog described above: gamma-glutamyl-gamma-aminobutyrate hydrolase
KEGG ortholog K09473
Symbol: puuD
EC: 3.5.1.94

[Genes in model organisms]
Escherichia coli K-12 MG1655: puuD

[Cross-references]
COG: COG2071
GO: 0033969

[References]
Kurihara S et al. A novel putrescine utilization pathway involves gamma-glutamylated intermediates of Escherichia coli K-12. J Biol Chem 280:4602-8 (2005) doi:10.1074/jbc.M411114200
